# Amfetamine (INN)
KEGG drug D07445
Also called: Amphetamine; Adzenys (TN); Dyanavel (TN)

[Properties]
Formula: C9H13N
Exact mass: 135.1048
Mol weight: 135.21

[Efficacy]
Stimulant (central)

[Diseases]
Attention deficit hyperactivity disorder

[Targets]
SLC18A2 (VMAT2)
SLC6A2 (NAT1)
SLC6A3 (DAT1)

[Pathways of the targets]
Synaptic vesicle cycle (hsa04721)
Serotonergic synapse (hsa04726)
Dopaminergic synapse (hsa04728)
Amphetamine addiction (hsa05031)

[Classification]
Anatomical Therapeutic Chemical (ATC) classification > N NERVOUS SYSTEM > N06 PSYCHOANALEPTICS > N06B PSYCHOSTIMULANTS, AGENTS USED FOR ADHD AND NOOTROPICS > N06BA Centrally acting sympathomimetics > N06BA01 Amfetamine
USP drug classification > Central Nervous System Agents > Attention Deficit Hyperactivity Disorder Agents, Amphetamines > Amphetamine
Target-based classification of drugs > Transporters > Solute carrier family > SLC6 > SLC6A2 (NAT1)
Target-based classification of drugs > Transporters > Solute carrier family > SLC6 > SLC6A3 (DAT1)
Target-based classification of drugs > Transporters > Solute carrier family > SLC18 > SLC18A2 (VMAT2)
Prodrugs [br08324.html]
Narcotics and psychotropics in Japan [br08308.html] > Stimulants by Control Act Article 2 Appended Table and Cabinet Order

[Comment]
Same as: C07514
ATC code: N06BA01
Chemical structure group: DG00966
Product (DG00966): D07445<US> D02074<US>

[Cross-references]
CAS: 300-62-9
PubChem: 51091776
LigandBox: D07445
NIKKAJI: J231.296D
